PTS system, glucose-specific II component
KEGG module M00265
Type: Structural complex Pathway ko00010 ko02060 Brite ko02000 Reference module
This entry has been withdrawn from the current release.

Required orthologs, block by block:
(1) complex of sugar PTS system EIIA component (crr, K02777) + glucose PTS system EIIB component (ptsGb, K02778) + glucose PTS system EIICB or EIICBA component (ptsG, K02779) Genes: E. coli crr, ptsG.

Logical definition:
K02777+K02778+K02779
